EC 4.2.3.90: 5-epi-alpha-selinene synthase

Other names: 8a-epi-alpha-selinene synthase
Class: Lyases (EC 4.-.-.-) > Carbon-oxygen lyases (EC 4.2.-.-) > Acting on phosphates (EC 4.2.3.-)
Reaction catalysed:
- (2E,6E)-farnesyl diphosphate = 5-epi-alpha-selinene + diphosphate
Rhea reactions: (2E,6E)-farnesyl diphosphate = 5-epi-alpha-selinene + diphosphate (RHEA:31819)
Comments:
- The enzyme forms 5-epi-alpha-selinene possibly via germecrene A or a 1,6-hydride shift mechanism.
Cofactors recorded on its proteins: Mg(2+) (1)

Swiss-Prot proteins (1 in 1 organisms):
- Nostoc punctiforme (strain ATCC 29133 / PCC 73102): Npun_R3832 (B2J4A4)
